A KEGG ortholog group

[Pathways]
- beta-Lactam resistance (map01501)

[Functional classification]
- KEGG Orthology (KO) > Brite Hierarchies > Protein families: signaling and cellular processes > Antimicrobial resistance genes
- Enzymes > 3. Hydrolases > 3.5  Acting on carbon-nitrogen bonds, other than peptide bonds > 3.5.2  In cyclic amides > 3.5.2.6  beta-lactamase
- Antimicrobial resistance genes > Gene variants > beta-Lactamase genes > Class C [MT]
- Antimicrobial resistance: KEGG signatures [br01600.html] > Signature KOs for antimicrobial resistance

Name of this ortholog: beta-lactamase class C PDC
KEGG ortholog K20320
Symbol: blaPDC
EC: 3.5.2.6

[Genes in model organisms]
- Pseudomonas aeruginosa PAO1: ampC

[Cross-references]
- COG: COG1680
- GO: 0008800

[References]
- Rodriguez-Martinez JM et al. Extended-spectrum cephalosporinases in Pseudomonas aeruginosa. Antimicrob Agents Chemother 53:1766-71 (2009) doi:10.1128/AAC.01410-08
- Lahiri SD et al. Avibactam and class C beta-lactamases: mechanism of inhibition, conservation of the binding pocket, and implications for resistance. Antimicrob Agents Chemother 58:5704-13 (2014) doi:10.1128/AAC.03057-14
